# ZNG1

Organism: Saccharomyces cerevisiae S288C
Source: Gene Ontology annotations (SGD)

Activated targets (1):
- MAP1 (S000004234), methionine aminopeptidase MAP1: target of enzyme activator activity, direct assay, PMID 35584675

Regulator gene: S000005312, GTP-dependent zinc transferase
